triazophos
Musca domestica, Comparative Toxicogenomics Database, MeSH C012584

Triazophos analog results in decreased activity of protein:
- ACHE (PMID 27988393)

Triazophos results in decreased activity of protein:
- ACHE (PMID 27988393)

Interactions in context:
- Carbaryl promotes the reaction [triazophos results in decreased activity of ACHE protein] (PMID 27988393)
- Carbofuran promotes the reaction [triazophos results in decreased activity of ACHE protein] (PMID 27988393)
- cypermethrin promotes the reaction [triazophos results in decreased activity of ACHE protein] (PMID 27988393)
- decamethrin promotes the reaction [triazophos results in decreased activity of ACHE protein] (PMID 27988393)
- triazophos promotes the reaction [Carbaryl results in decreased activity of ACHE protein] (PMID 27988393)
- triazophos promotes the reaction [Carbofuran results in decreased activity of ACHE protein] (PMID 27988393)
